A lipid-related gene of Rattus norvegicus (LIPID MAPS Proteome Database).

Summary: involved in protecting the lungs from stress due to oxidation or other types of toxics [RGD, Feb 2006]
KEGG pathways: Arachidonic acid metabolism; Cyanoamino acid metabolism; Glutathione metabolism; Taurine and hypotaurine metabolism
GO function: gamma-glutamyltransferase activity (IEA)
GO process: glutathione metabolic process (IEA)
Domains: Gamma-glutamyltranspeptidase; Nucleophile aminohydrolases, N-terminal

Name of this entry: Ggt5, gamma-glutamyltransferase 5 (Rattus norvegicus).